2R-HYDROXY-FATTY-ACIDS (cpd21990) in ModelSEED biochemistry

formula C4H6O3R, charge -1; SMILES *CC[C@@H](O)C(=O)[O-]

Synonyms: R2OH-Straight-Chain-234-Sat-FA; a (2R)-2-hydroxy even numbered straight chain 2,3,4-saturated fatty acid

MetaCyc 2R-HYDROXY-FATTY-ACIDS, R2OH-Straight-Chain-234-Sat-FA

Formed in:
- 2R-HYDROPEROXY-FATTY-ACIDS <=> 2R-HYDROXY-FATTY-ACIDS (rxn23891)
- H2O + Alpha-hydroxyphytoceramides <=> 2R-HYDROXY-FATTY-ACIDS + a phytosphingosine (rxn57069)
Consumed in:
- ATP + CoA + 2R-HYDROXY-FATTY-ACIDS <=> PPi + AMP + R2-2OH-Straight-Chain-234-Sat-FA-CoA (rxn42869)